D-galactose 6-phosphate degradation in Streptococcus pneumoniae (strain 70585)

Class: Carbohydrate metabolism

Sub-pathway: D-tagatose 6-phosphate from D-galactose 6-phosphate
Step 1 of 1: Galactose-6-phosphate isomerase subunit LacA, gene lacA (SP70585_1243), UniProt C1C7G2, EC 5.3.1.26
  aldehydo-D-galactose 6-phosphate = keto-D-tagatose 6-phosphate [RHEA:13033]
  Evidence for the pathway: by sequence model
Step 1 of 1: Galactose-6-phosphate isomerase subunit LacB, gene lacB (SP70585_1242), UniProt C1C7G1, EC 5.3.1.26
  aldehydo-D-galactose 6-phosphate = keto-D-tagatose 6-phosphate [RHEA:13033]
  Evidence for the pathway: by sequence model
